INO80
Signalling relations curated in SPIKE. Organism: Homo sapiens.
Involved in chromatin remodeling and DNA repair

Biochemical and Biophysical Research Communications 339 (2006) 313-320

- Complex with members: RUVBL1, RUVBL2, ACTL6A, INO80, ACTB, ACTR5, ACTR8, INO80B, INO80C, YY1, UCHL5, NFRKB, MCRS1, TFPT, INO80D, INO80E
- Downstream: INO80 activates (+) Nucleosome, acting on H4C15 [Morrison 2009, PMID 19424290]